Pathway: L-homocysteine biosynthesis
Organism: Brucella suis biovar 1 (strain 1330)

Class: Amino-acid biosynthesis

Sub-pathway: L-homocysteine from S-adenosyl-L-homocysteine
Step 1 of 1: Adenosylhomocysteinase, gene ahcY (BR2097), UniProt Q8FXZ7, EC 3.13.2.1
  S-adenosyl-L-homocysteine + H2O = L-homocysteine + adenosine [RHEA:21708]
  Cofactors: NAD(+)
  Location: Cytoplasm
  Function: May play a key role in the regulation of the intracellular concentration of adenosylhomocysteine.
  Evidence for the pathway: by sequence model
